SFPQ (splicing factor proline and glutamine rich)
Homo sapiens, CollecTRI2

Regulator class: DNA-binding transcription factor
Content: signed links from curated resources and from text mining of abstracts (ExTRI2); counts in brackets are statements of an increase or a decrease

Activated targets (31):
- AMIGO2 (adhesion molecule with Ig like domain 2): ExTRI2; PMID 34218270
- BIN1 (bridging integrator 1): ExTRI2; PMID 31815296
- CD274 (CD274 molecule): ExTRI2 (3 up, 0 down); PMID 37960731
- CEBPB (CCAAT enhancer binding protein beta): ExTRI2; PMID 34052659
- CEBPD (CCAAT enhancer binding protein delta): ExTRI2; PMID 34052659
- CFTR (CF transmembrane conductance regulator): ExTRI2 (2 up, 0 down); PMID 34404863
- CSNK1A1 (casein kinase 1 alpha 1): ExTRI2; PMID 36177382
- CYBB (cytochrome b-245 beta chain): ExTRI2; PMID 32066060
- CYP17A1 (cytochrome P450 family 17 subfamily A member 1): ExTRI2; PMID 11897684, 12530662
- DMD (dystrophin): ExTRI2; PMID 30870781
- DUOX1 (dual oxidase 1): ExTRI2; PMID 32066060
- DUOX2 (dual oxidase 2): ExTRI2; PMID 32066060
- EGFR (epidermal growth factor receptor): ExTRI2; PMID 34708039
- EGR2 (early growth response 2): ExTRI2; PMID 34052659
- ERO1A (endoplasmic reticulum oxidoreductase 1 alpha): ExTRI2 (2 up, 0 down); PMID 33770188
- ESR1 (estrogen receptor 1): ExTRI2; PMID 32213542
- FOSL1 (FOS like 1, AP-1 transcription factor subunit): ExTRI2; PMID 32661324
- HMOX1 (heme oxygenase 1): ExTRI2 (2 up, 0 down); PMID 33770188
- LINC00511 (long independently transcribed non-coding RNA 511): ExTRI2; PMID 34218270
- MITF (melanocyte inducing transcription factor): ExTRI2; PMID 34787639
- NCF2 (neutrophil cytosolic factor 2): ExTRI2; PMID 32066060
- NFE2L2 (NFE2 like bZIP transcription factor 2): ExTRI2 (2 up, 0 down); PMID 33770188
- P4HB (prolyl 4-hydroxylase subunit beta): ExTRI2 (2 up, 0 down); PMID 33770188
- PDE3A (phosphodiesterase 3A): ExTRI2 (2 up, 0 down); PMID 28743736
- PGP (phosphoglycolate phosphatase): ExTRI2 (2 up, 0 down); PMID 12578572
- PPARG (peroxisome proliferator activated receptor gamma): ExTRI2; PMID 26309807, 23516550
- RASSF7 (Ras association domain family member 7): ExTRI2; PMID 37223531
- RUNX2 (RUNX family transcription factor 2): ExTRI2; PMID 34459124
- SNAI2 (snail family transcriptional repressor 2): ExTRI2; PMID 27259250
- SOX10 (SRY-box transcription factor 10): ExTRI2; PMID 34218270
- TP53 (tumor protein p53): ExTRI2; PMID 23131771

Repressed targets (26):
- ADARB2 (adenosine deaminase RNA specific B2 (inactive)): ExTRI2, TRRUST (1 up, 2 down); PMID 24173718
- AIFM1 (apoptosis inducing factor mitochondria associated 1): ExTRI2, GEREDB (0 up, 2 down); PMID 19339613
- AR (androgen receptor): ExTRI2; PMID 17452459
- CASP3 (caspase 3): ExTRI2; PMID 23516550
- CASP9 (caspase 9): ExTRI2; PMID 32332923
- CXCL8 (C-X-C motif chemokine ligand 8): ExTRI2, TRRUST (2 up, 4 down); PMID 24507715, 33193674, 36457191, 34670781
- CYP11A1 (cytochrome P450 family 11 subfamily A member 1): ExTRI2 (0 up, 3 down); PMID 10847580, 20371701
- DDIT3 (DNA damage inducible transcript 3): ExTRI2 (0 up, 2 down); PMID 33770188
- DDX60 (DExD/H-box helicase 60): ExTRI2 (0 up, 2 down); PMID 28202761
- GRIA1 (glutamate ionotropic receptor AMPA type subunit 1): ExTRI2; PMID 36168806
- GRIA2 (glutamate ionotropic receptor AMPA type subunit 2): ExTRI2; PMID 36168806
- HIF1A (hypoxia inducible factor 1 subunit alpha): ExTRI2 (0 up, 3 down); PMID 33573690
- HSPA5 (heat shock protein family A (Hsp70) member 5): ExTRI2 (0 up, 2 down); PMID 33770188
- HSPH1 (heat shock protein family H (Hsp110) member 1): ExTRI2; PMID 27491955
- IGF1 (insulin like growth factor 1): ExTRI2; PMID 12217897
- MAP1LC3B (microtubule associated protein 1 light chain 3 beta): ExTRI2 (2 up, 1 down); PMID 24288667
- MAPT (microtubule associated protein tau): ExTRI2 (0 up, 2 down); PMID 21881826, 24489906
- PGR (progesterone receptor): ExTRI2, GEREDB (0 up, 2 down); PMID 19423654, 15668243, 19339282
- PPARGC1A (PPARG coactivator 1 alpha): ExTRI2, NTNU Curated; PMID 18689799, 27034888
- PTPRC (protein tyrosine phosphatase receptor type C): GEREDB; PMID 20932480
- RELA (RELA proto-oncogene, NF-kB subunit): ExTRI2 (0 up, 2 down); PMID 31363026
- RIGI (RNA sensor RIG-I): ExTRI2 (0 up, 2 down); PMID 28202761
- STAT6 (signal transducer and activator of transcription 6): TRRUST; PMID 21106524
- TH (tyrosine hydroxylase): ExTRI2, TRRUST, GOA, SIGNOR, NTNU Curated (0 up, 8 down); PMID 16731528, 20938049
- TXNIP (thioredoxin interacting protein): ExTRI2; PMID 35101541
- VEGFA (vascular endothelial growth factor A): ExTRI2 (0 up, 6 down); PMID 25638408, 33573690

Targets with no sign in the literature, given a positive sign by the database's default rules (26):
- ABCB1 (ATP binding cassette subfamily B member 1): ExTRI2; PMID 12578572
- ACLY (ATP citrate lyase): ExTRI2; PMID 32884448
- ADAMTS5 (ADAM metallopeptidase with thrombospondin type 1 motif 5): ExTRI2; PMID 28341660
- APP (amyloid beta precursor protein): ExTRI2; PMID 31541592
- ASPM (assembly factor for spindle microtubules): ExTRI2; PMID 32213542
- BCL2L2 (BCL2 like 2): ExTRI2; PMID 27019013
- C9orf72 (C9orf72-SMCR8 complex subunit): ExTRI2; PMID 33495278
- DNAAF4 (dynein axonemal assembly factor 4): TRRUST, NTNU Curated; PMID 18445785
- HDAC2 (histone deacetylase 2): ExTRI2, GEREDB; PMID 19339282
- HOXB2 (homeobox B2): ExTRI2; PMID 19477923
- LIN28A (lin-28 RNA binding posttranscriptional regulator A): ExTRI2; PMID 29084942
- LINC01234 (long independently transcribed non-coding RNA 1234): ExTRI2; PMID 34218270
- LMNB2 (lamin B2): ExTRI2; PMID 27019013
- LPIN1 (lipin 1): ExTRI2; PMID 29530978
- MYH10 (myosin heavy chain 10): ExTRI2; PMID 21177649
- NEAT1 (nuclear paraspeckle assembly transcript 1): TRRUST; PMID 24507715
- NR3C1 (nuclear receptor subfamily 3 group C member 1): ExTRI2, GEREDB; PMID 19339282
- PSPC1 (paraspeckle component 1): ExTRI2; PMID 21144806
- PTGS2 (prostaglandin-endoperoxide synthase 2): ExTRI2, GEREDB; PMID 19339282
- RBP4 (retinol binding protein 4): ExTRI2; PMID 19389484
- SCFD2 (sec1 family domain containing 2): ExTRI2; PMID 32213542
- SETMAR (SET and mariner transposase domain methyltransferase): ExTRI2; PMID 32950106
- SLC47A2 (solute carrier family 47 member 2): ExTRI2; PMID 30951404
- SRSF2 (serine and arginine rich splicing factor 2): ExTRI2; PMID 32332923
- TNF (tumor necrosis factor): ExTRI2; PMID 17965020
- TRA2B (transformer 2 beta homolog): ExTRI2; PMID 32213542
